Transport reactions in Azotobacter vinelandii (part 2 of 8)
Subsystem of Tec-Campos2020 - Azotobacter vinelandii DJ metabolism (BioModels MODEL2204190001), a genome-scale metabolic model of Azotobacter vinelandii. It holds 802 reactions and 449 genes.

91. Cobalt transport out via proton antiporter (periplasm) (COBALTt4pp)
   H+ [periplasm] + Co2+ [cytosol] + Potassium [periplasm] => H+ [cytosol] + Potassium [cytosol] + Co2+ [periplasm]
   Genes: (Avin_08520 and Avin_08530 and Avin_08540) or (Avin_18540 and Avin_18560 and Avin_18570) or (Avin_44050 and Avin_44060)

92. Cobalt (Co+2) transport via diffusion (extracellular to periplasm) (COBALT2tex)
   Co2+ [extracellular space] <=> Co2+ [periplasm]
   Genes: Avin_09190 or Avin_16650 or Avin_22010 or Avin_26940 or Avin_27200 or Avin_33610 or Avin_41140 or Avin_50210 or Avin_50270 or Avin_51360 or Avin_10930 or Avin_51430 or Avin_51630

93. Cobalt transport in via permease (no H+) (COBALT2tpp)
   Co2+ [periplasm] => Co2+ [cytosol]
   Genes: Avin_47640 or Avin_04870

94. Cobalt (Co+2) ABC transporter (periplasm) (COBALT2abcpp)
   ATP [cytosol] + Co2+ [cytosol] + H2O [cytosol] => H+ [cytosol] + ADP [cytosol] + Phosphate [cytosol] + Co2+ [periplasm]
   Genes: Avin_18520 or Avin_19950 or Avin_21010

95. Cobalt (Co+2) transport out via proton antiport (periplasm) (COBALT2t3pp)
   H+ [periplasm] + Co2+ [cytosol] => H+ [cytosol] + Co2+ [periplasm]
   Genes: Avin_08520 or Avin_47640 or Avin_34420

96. Iron(II) transport out via antiport (periplasm) (FE2t4pp)
   H+ [periplasm] + Fe2+ [cytosol] + Potassium [periplasm] => H+ [cytosol] + Fe2+ [periplasm] + Potassium [cytosol]
   Genes: (Avin_08520 and Avin_08530 and Avin_08540) or (Avin_18540 and Avin_18560 and Avin_18570) or (Avin_44050 and Avin_44060)

97. Iron (II) transport via ABC system (periplasm) (FE2abcpp)
   Fe2+ [periplasm] + ATP [cytosol] + H2O [cytosol] => H+ [cytosol] + ADP [cytosol] + Phosphate [cytosol] + Fe2+ [cytosol]
   Genes: Avin_22730

98. Iron (Fe+2) transport out via proton antiport (periplasm) (FE2t3pp)
   H+ [periplasm] + Fe2+ [cytosol] => H+ [cytosol] + Fe2+ [periplasm]
   Genes: Avin_09970

99. Iron (II) transport via diffusion (extracellular to periplasm) (FE2tex)
   Fe2+ [extracellular space] <=> Fe2+ [periplasm]
   Genes: Avin_09190 or Avin_16650 or Avin_22010 or Avin_26940 or Avin_27200 or Avin_33610 or Avin_41140 or Avin_50210 or Avin_50270 or Avin_51360 or Avin_10930 or Avin_51430 or Avin_51630

100. Nickel transport out via antiport (periplasm) (NI2t4pp)
   Nickel [cytosol] + H+ [periplasm] + Potassium [periplasm] => H+ [cytosol] + Potassium [cytosol] + Nickel [periplasm]
   Genes: (Avin_08520 and Avin_08530 and Avin_08540) or (Avin_18540 and Avin_18560 and Avin_18570) or (Avin_44050 and Avin_44060)

101. Nickel transport via diffusion (extracellular to periplasm) (NI2tex)
   Nickel [extracellular space] <=> Nickel [periplasm]
   Genes: Avin_09190 or Avin_16650 or Avin_22010 or Avin_26940 or Avin_27200 or Avin_33610 or Avin_41140 or Avin_50210 or Avin_50270 or Avin_51360 or Avin_10930 or Avin_51430 or Avin_51630

102. Nickel (+2) transport in via permease (no H+) (NI2tpp)
   Nickel [periplasm] => Nickel [cytosol]
   Genes: Avin_47640 or Avin_34420 or Avin_18520 or Avin_21010

103. Nickle (Ni+2) ABC transporter (periplasm) (NI2abcpp), EC 3.6.3.24
   Nickel [cytosol] + ATP [cytosol] + H2O [cytosol] => H+ [cytosol] + ADP [cytosol] + Phosphate [cytosol] + Nickel [periplasm]
   Genes: Avin_18520 or Avin_21010 or Avin_18700 or Avin_24410 or Avin_29680 or Avin_18700 or Avin_24410 or Avin_18680 or Avin_29660 or Avin_18690 or Avin_22930 or Avin_44920

104. Zinc transport out via antiport (periplasm) (ZN2t4pp)
   H+ [periplasm] + Zinc [cytosol] + Potassium [periplasm] => H+ [cytosol] + Zinc [periplasm] + Potassium [cytosol]
   Genes: (Avin_08520 and Avin_08530 and Avin_08540) or (Avin_18540 and Avin_18560 and Avin_18570) or (Avin_44050 and Avin_44060)

105. Zinc (Zn+2) transport via ABC system (periplasm) (ZNabcpp), EC 3.6.3.5
   Zinc [periplasm] + ATP [cytosol] + H2O [cytosol] => H+ [cytosol] + ADP [cytosol] + Phosphate [cytosol] + Zinc [cytosol]
   Genes: (Avin_00860 and Avin_00850 and Avin_00830) or Avin_18520 or Avin_21010

106. Zinc (Zn+2) transport out via proton antiport (periplasm) (ZN2t3pp)
   H+ [periplasm] + Zinc [cytosol] => H+ [cytosol] + Zinc [periplasm]
   Genes: Avin_18520 or Avin_21010 or (Avin_00830 and Avin_00840 and Avin_00850 and Avin_00860)

107. Zinc (Zn+2) transport via diffusion (extracellular to periplasm) (Zn2tex)
   Zinc [extracellular space] <=> Zinc [periplasm]
   Genes: Avin_09190 or Avin_16650 or Avin_22010 or Avin_26940 or Avin_27200 or Avin_33610 or Avin_41140 or Avin_50210 or Avin_50270 or Avin_51360 or Avin_10930 or Avin_51430 or Avin_51630

108. D-lactate transport via diffusion (extracellular to periplasm) (D_LACtex)
   D-Lactate [extracellular space] <=> D-Lactate [periplasm]
   Genes: Avin_09190 or Avin_16650 or Avin_22010 or Avin_26940 or Avin_27200 or Avin_33610 or Avin_41140 or Avin_50210 or Avin_50270 or Avin_51360 or Avin_10930 or Avin_51430 or Avin_51630

109. D-lactate transport via proton symport (periplasm) (D_LACt2pp)
   H+ [periplasm] + D-Lactate [periplasm] <=> H+ [cytosol] + D-Lactate [cytosol]
   Genes: Avin_43070 or Avin_43260

110. Fructoselysine transporter via diffusion (extracellular) (FRULYStex)
   Fructoselysine [extracellular space] <=> Fructoselysine [periplasm]
   Genes: Avin_09190 or Avin_16650 or Avin_22010 or Avin_26940 or Avin_27200 or Avin_33610 or Avin_41140 or Avin_50210 or Avin_50270 or Avin_51360 or Avin_10930 or Avin_51430 or Avin_51630

111. Fructoselysine transport via proton symport (periplasm) (FRULYSt2pp)
   H+ [periplasm] + Fructoselysine [periplasm] => H+ [cytosol] + Fructoselysine [cytosol]

112. L-aspartate transport via diffusion (extracellular to periplasm) (ASPtex)
   L-Aspartate [extracellular space] <=> L-Aspartate [periplasm]
   Genes: Avin_09190 or Avin_16650 or Avin_22010 or Avin_26940 or Avin_27200 or Avin_33610 or Avin_41140 or Avin_50210 or Avin_50270 or Avin_51360 or Avin_10930 or Avin_51430 or Avin_51630

113. L-aspartate transport via ABC system (periplasm) (ASPabcpp), EC 3.6.3.21
   ATP [cytosol] + L-Aspartate [periplasm] + H2O [cytosol] => H+ [cytosol] + ADP [cytosol] + L-Aspartate [cytosol] + Phosphate [cytosol]
   Genes: (Avin_07310 and Avin_07290) or (Avin_21470 and Avin_07320 and Avin_07300)

114. Succinate:aspartate antiporter (periplasm) (SUCASPtpp)
   L-Aspartate [periplasm] + Succinate [cytosol] <=> Succinate [periplasm] + L-Aspartate [cytosol]
   Genes: Avin_18020 or Avin_03680 or Avin_29000

115. L-aspartate uptake via facillitated diffusion (ASPtpp)
   L-Aspartate [periplasm] <=> L-Aspartate [cytosol]
   Genes: Avin_24970

116. Succinate transport via proton symport (2 H) (periplasm) (SUCCt2_2pp)
   2 H+ [periplasm] + Succinate [periplasm] => 2 H+ [cytosol] + Succinate [cytosol]
   Genes: Avin_09460 or Avin_31210 or Avin_33260 or Avin_49330 or Avin_24970

117. Succinate:fumarate antiporter (periplasm) (SUCFUMtpp)
   Fumarate [periplasm] + Succinate [cytosol] <=> Succinate [periplasm] + Fumarate [cytosol]
   Genes: Avin_17120 or Avin_03630 or Avin_03650 or Avin_03680 or Avin_18010 or Avin_18040

118. Fumarate transport via diffusion in (periplasm) (FUMt1pp)
   Fumarate [periplasm] <=> Fumarate [cytosol]
   Genes: Avin_24970

119. Tartrate/succinate antiporter (periplasm) (TARTRt7pp)
   L-tartrate [periplasm] + Succinate [cytosol] <=> L-tartrate [cytosol] + Succinate [periplasm]

120. Succinate transport via diffusion (extracellular to periplasm) (SUCCtex)
   Succinate [extracellular space] <=> Succinate [periplasm]
   Genes: Avin_09190 or Avin_16650 or Avin_22010 or Avin_26940 or Avin_27200 or Avin_33610 or Avin_41140 or Avin_50210 or Avin_50270 or Avin_51360 or Avin_10930 or Avin_51430 or Avin_51630

121. Succinate:malate antiporter (periplasm) (SUCMALtpp)
   L-Malate [periplasm] + Succinate [cytosol] <=> Succinate [periplasm] + L-Malate [cytosol]
   Genes: Avin_18020 or Avin_03680 or Avin_29000

122. Succinate:D-tartrate antiporter (periplasm) (SUCTARTtpp)
   Succinate [cytosol] + D-tartrate [periplasm] <=> Succinate [periplasm] + D-tartrate [cytosol]
   Genes: Avin_18020 or Avin_03680 or Avin_29000

123. Citrate transport via succinate antiport (periplasm) (CITt7pp)
   Citrate [periplasm] + Succinate [cytosol] => Succinate [periplasm] + Citrate [cytosol]
   Genes: Avin_17120 and Avin_49590

124. Citrate transport out via proton antiport (periplasm) (CITt3pp)
   H+ [periplasm] + Citrate [cytosol] => H+ [cytosol] + Citrate [periplasm]

125. Citrate transport via diffusion (extracellular to periplasm) (CITtex)
   Citrate [extracellular space] <=> Citrate [periplasm]
   Genes: Avin_09190 or Avin_16650 or Avin_22010 or Avin_26940 or Avin_27200 or Avin_33610 or Avin_41140 or Avin_50210 or Avin_50270 or Avin_51360 or Avin_10930 or Avin_51430 or Avin_51630

126. L-aspartate transport in via proton symport (periplasm) (ASPt2pp)
   H+ [periplasm] + L-Aspartate [periplasm] => H+ [cytosol] + L-Aspartate [cytosol]
   Genes: Avin_09460 or Avin_31210 or Avin_33260 or Avin_49330

127. Cytochrome oxidase bd (ubiquinol-8: 2 protons) (periplasm) (CYTBDpp)
   2 H+ [cytosol] + 0.5 O2 [cytosol] + Ubiquinol-8 [cytosol] => 2 H+ [periplasm] + H2O [cytosol] + Ubiquinone-8 [cytosol]
   Genes: Avin_11050 or (Avin_19890 and Avin_19880) or Avin_11040 or (Avin_19880 and Avin_11050)

128. ATP synthase (four protons for one ATP) (periplasm) (ATPS4rpp), EC 3.6.3.14
   4 H+ [periplasm] + ADP [cytosol] + Phosphate [cytosol] <=> 3 H+ [cytosol] + ATP [cytosol] + H2O [cytosol]
   Genes: (Avin_51800 and Avin_51890 and Avin_51920 and Avin_52150 and Avin_52160) or Avin_24200 or (Avin_52200 and Avin_52190 and Avin_52170 and Avin_52180) or Avin_24200

129. Indole transport via diffusion (extracellular to periplasm) (INDOLEtex)
   Indole [extracellular space] <=> Indole [periplasm]
   Genes: Avin_09190 or Avin_16650 or Avin_22010 or Avin_26940 or Avin_27200 or Avin_33610 or Avin_41140 or Avin_50210 or Avin_50270 or Avin_51360 or Avin_10930 or Avin_51430 or Avin_51630

130. L-lactate transport via diffusion (extracellular to periplasm) (L_LACtex)
   L-Lactate [extracellular space] <=> L-Lactate [periplasm]
   Genes: Avin_09190 or Avin_16650 or Avin_22010 or Avin_26940 or Avin_27200 or Avin_33610 or Avin_41140 or Avin_50210 or Avin_50270 or Avin_51360 or Avin_10930 or Avin_51430 or Avin_51630

131. L-lactate reversible transport via proton symport (periplasm) (L_LACt2rpp)
   H+ [periplasm] + L-Lactate [periplasm] <=> H+ [cytosol] + L-Lactate [cytosol]
   Genes: Avin_43070 or Avin_43260

132. Coprogen transport via ton system (extracellular) (CPGNtonex)
   H+ [periplasm] + Coprogen [extracellular space] => H+ [cytosol] + Coprogen [periplasm]
   Genes: Avin_40210 and Avin_08080 and Avin_10620 and Avin_10630

133. Coprogen transport via ABC system (periplasm) (CPGNabcpp)
   ATP [cytosol] + H2O [cytosol] + Coprogen [periplasm] => H+ [cytosol] + ADP [cytosol] + Phosphate [cytosol] + Coprogen [cytosol]
   Genes: Avin_02230 or Avin_17690 or Avin_21530 or Avin_25550 or Avin_40210

134. D-glucarate transport via diffusion (extracellular to periplasm) (GLCRtex)
   D-Glucarate [extracellular space] <=> D-Glucarate [periplasm]
   Genes: Avin_09190 or Avin_16650 or Avin_22010 or Avin_26940 or Avin_27200 or Avin_33610 or Avin_41140 or Avin_50210 or Avin_50270 or Avin_51360 or Avin_10930 or Avin_51430 or Avin_51630

135. D-glucarate transport via proton symport, reversible (periplasm) (GLCRt2rpp)
   H+ [periplasm] + D-Glucarate [periplasm] <=> H+ [cytosol] + D-Glucarate [cytosol]
   Genes: Avin_05240

136. D-gluconate transport via diffusion (extracellular to periplasm) (GLCNtex)
   D-Gluconate [extracellular space] <=> D-Gluconate [periplasm]
   Genes: Avin_09190 or Avin_16650 or Avin_22010 or Avin_26940 or Avin_27200 or Avin_33610 or Avin_41140 or Avin_50210 or Avin_50270 or Avin_51360 or Avin_10930 or Avin_51430 or Avin_51630

137. D-gluconate transport via proton symport, reversible (periplasm) (GLCNt2rpp)
   H+ [periplasm] + D-Gluconate [periplasm] <=> H+ [cytosol] + D-Gluconate [cytosol]
   Genes: Avin_22470

138. D-gluconate transport via proton symport, reversible (GLCNt2r)
   H+ [extracellular space] + D-Gluconate [extracellular space] <=> H+ [cytosol] + D-Gluconate [cytosol]
   Genes: Avin_22470 or Avin_22470 or Avin_22470

139. D-glucuronat transport via diffusion (extracellular to periplasm) (GLCURtex)
   D-Glucuronate [extracellular space] <=> D-Glucuronate [periplasm]
   Genes: Avin_09190 or Avin_16650 or Avin_22010 or Avin_26940 or Avin_27200 or Avin_33610 or Avin_41140 or Avin_50210 or Avin_50270 or Avin_51360 or Avin_10930 or Avin_51430 or Avin_51630

140. D-glucuronate transport via proton symport, reversible (periplasm) (GLCURt2rpp)
   H+ [periplasm] + D-Glucuronate [periplasm] <=> H+ [cytosol] + D-Glucuronate [cytosol]

141. L-glutamine transport via diffusion (extracellular to periplasm) (GLNtex)
   L-Glutamine [extracellular space] <=> L-Glutamine [periplasm]
   Genes: Avin_09190 or Avin_16650 or Avin_22010 or Avin_26940 or Avin_27200 or Avin_33610 or Avin_41140 or Avin_50210 or Avin_50270 or Avin_51360 or Avin_10930 or Avin_51430 or Avin_51630

142. L-glutamine transport via ABC system (periplasm) (GLNabcpp), EC 3.6.3.21
   ATP [cytosol] + L-Glutamine [periplasm] + H2O [cytosol] => H+ [cytosol] + ADP [cytosol] + Phosphate [cytosol] + L-Glutamine [cytosol]
   Genes: (Avin_21450 or Avin_21460) and Avin_21470 and Avin_44520

143. Oxygen transport via diffusion (extracellular to periplasm) (O2tex)
   O2 [extracellular space] <=> O2 [periplasm]
   Genes: Avin_09190 or Avin_16650 or Avin_22010 or Avin_26940 or Avin_27200 or Avin_33610 or Avin_41140 or Avin_50210 or Avin_50270 or Avin_51360 or Avin_10930 or Avin_51430 or Avin_51630

144. Octanoate transport via diffusion (extracellular to periplasm) (OCTAtex)
   Octanoate (n-C8:0) [extracellular space] <=> Octanoate (n-C8:0) [periplasm]
   Genes: Avin_09190 or Avin_16650 or Avin_22010 or Avin_26940 or Avin_27200 or Avin_33610 or Avin_41140 or Avin_50210 or Avin_50270 or Avin_51360 or Avin_10930 or Avin_51430 or Avin_51630

145. Fatty-acid-CoA ligase (octanoate transport via vectoral Co-A coupling) (FACOAL80t2pp)
   H+ [periplasm] + ATP [cytosol] + Octanoate (n-C8:0) [periplasm] + CoA [cytosol] => H+ [cytosol] + Octanoyl-CoA (n-C8:0CoA) [cytosol] + Diphosphate [cytosol] + AMP [cytosol]
   Genes: Avin_30140

146. Ornithine transport via diffusion (extracellular to periplasm) (ORNtex)
   Ornithine [extracellular space] <=> Ornithine [periplasm]
   Genes: Avin_09190 or Avin_16650 or Avin_22010 or Avin_26940 or Avin_27200 or Avin_33610 or Avin_41140 or Avin_50210 or Avin_50270 or Avin_51360 or Avin_10930 or Avin_51430 or Avin_51630

147. Ornithine transport via ABC system (periplasm) (ORNabcpp), EC 3.6.3.21
   ATP [cytosol] + Ornithine [periplasm] + H2O [cytosol] => H+ [cytosol] + ADP [cytosol] + Phosphate [cytosol] + Ornithine [cytosol]
   Genes: Avin_21470

148. Putrescine/ornithine antiporter (periplasm) (PTRCORNt7pp)
   Putrescine [periplasm] + Ornithine [cytosol] <=> Ornithine [periplasm] + Putrescine [cytosol]

149. Arginine/ornithine antiporter (periplasm) (ARGORNt7pp)
   Ornithine [cytosol] + L-Arginine [periplasm] <=> L-Arginine [cytosol] + Ornithine [periplasm]

150. Arginine/agmatine antiport (periplasm) (ARGAGMt7pp)
   Agmatine [cytosol] + L-Arginine [periplasm] <=> L-Arginine [cytosol] + Agmatine [periplasm]

151. L-arginine transport out via proton antiport (cytoplasm to periplasm) (ARGt3pp)
   L-Arginine [cytosol] + H+ [periplasm] => H+ [cytosol] + L-Arginine [periplasm]
   Genes: Avin_45460 or Avin_45480

152. L-arginine transport via ABC system (periplasm) (ARGabcpp), EC 3.6.3.21
   ATP [cytosol] + H2O [cytosol] + L-Arginine [periplasm] => H+ [cytosol] + L-Arginine [cytosol] + ADP [cytosol] + Phosphate [cytosol]
   Genes: (Avin_21450 or Avin_21460) and Avin_21470 and Avin_44520

153. Fe-enterobactin transport via ton system (extracellular) (FEENTERtonex)
   Fe-enterobactin [extracellular space] + H+ [periplasm] => H+ [cytosol] + Fe-enterobactin [periplasm]
   Genes: (Avin_22630 and Avin_08080 and Avin_10620 and Avin_10630) or Avin_21710 or Avin_21840 or Avin_37010 or Avin_37020 or Avin_08080 or Avin_05000 or Avin_04960 or Avin_03160 or Avin_50330 or Avin_50330 or Avin_50340 or Avin_50350

154. Fe-enterobactin transport via ABC system (periplasm) (FEENTERabcpp), EC 3.6.3.34
   ATP [cytosol] + Fe-enterobactin [periplasm] + H2O [cytosol] => H+ [cytosol] + ADP [cytosol] + Phosphate [cytosol] + Fe-enterobactin [cytosol]

155. L-rhamnose transport via diffusion (extracellular to periplasm) (RMNtex)
   L-Rhamnose [extracellular space] <=> L-Rhamnose [periplasm]
   Genes: Avin_09190 or Avin_16650 or Avin_22010 or Avin_26940 or Avin_27200 or Avin_33610 or Avin_41140 or Avin_50210 or Avin_50270 or Avin_51360 or Avin_10930 or Avin_51430 or Avin_51630

156. L-rhamnose transport via proton symport (periplasm) (RMNtpp)
   H+ [periplasm] + L-Rhamnose [periplasm] => H+ [cytosol] + L-Rhamnose [cytosol]
   Genes: Avin_09150

157. Maltotriose transport via diffusion (extracellular to periplasm) irreversible (MALTTRtexi)
   Maltotriose [extracellular space] => Maltotriose [periplasm]
   Genes: Avin_51430 or Avin_51630

158. Maltotriose transport via ABC system (periplasm) (MALTTRabcpp), EC 3.6.3
   ATP [cytosol] + Maltotriose [periplasm] + H2O [cytosol] => H+ [cytosol] + ADP [cytosol] + Phosphate [cytosol] + Maltotriose [cytosol]
   Genes: (Avin_08090 or Avin_22550 or Avin_31130 or Avin_44540) and (Avin_21350 or Avin_29280)

159. MaltotetraoseMaltotriose transport via diffusion (extracellular to periplasm) irreversible (MALTTTRtexi)
   Maltotetraose [extracellular space] => Maltotetraose [periplasm]
   Genes: Avin_51430 or Avin_51630

160. Maltotetraose transport via ABC system (periplasm) (MALTTTRabcpp), EC 3.6.3
   Maltotetraose [periplasm] + ATP [cytosol] + H2O [cytosol] => H+ [cytosol] + ADP [cytosol] + Phosphate [cytosol] + Maltotetraose [cytosol]
   Genes: (Avin_08090 or Avin_22550 or Avin_31130 or Avin_44540) and (Avin_21350 or Avin_29280)

161. MaltopentaoseMaltotriose transport via diffusion (extracellular to periplasm) irreversible (MALTPTtexi)
   Maltopentaose [extracellular space] => Maltopentaose [periplasm]
   Genes: Avin_51430 or Avin_51630

162. Maltopentaose transport via ABC system (periplasm) (MALTPTabcpp)
   ATP [cytosol] + H2O [cytosol] + Maltopentaose [periplasm] => H+ [cytosol] + ADP [cytosol] + Phosphate [cytosol] + Maltopentaose [cytosol]
   Genes: (Avin_08090 or Avin_22550 or Avin_31130 or Avin_44540) and (Avin_21350 or Avin_29280)

163. MaltoseMaltotriose transport via diffusion (extracellular to periplasm) irreversible (MALTtexi)
   Maltose [extracellular space] => Maltose [periplasm]
   Genes: Avin_51430 or Avin_51630

164. Maltose transport via ABC system (periplasm) (MALTabcpp), EC 3.6.3.19
   Maltose [periplasm] + ATP [cytosol] + H2O [cytosol] => H+ [cytosol] + Maltose [cytosol] + ADP [cytosol] + Phosphate [cytosol]
   Genes: (Avin_08090 or Avin_22550 or Avin_31130 or Avin_44540) and (Avin_21350 or Avin_29280)

165. Maltose transport via PEP:Pyr PTS (periplasm) (MALTptspp)
   Phosphoenolpyruvate [cytosol] + Maltose [periplasm] => Maltose 6'-phosphate [cytosol] + Pyruvate [cytosol]
   Genes: Avin_12190 or Avin_12210

166. Glucose transport via diffusion (extracellular to periplasm) (GLCtex_copy1)
   D-Glucose [extracellular space] => D-Glucose [periplasm]
   Genes: Avin_09190 or Avin_16650 or Avin_22010 or Avin_26940 or Avin_27200 or Avin_33610 or Avin_50210 or Avin_50270 or Avin_51360

167. Glucose dehydrogenase (ubiquinone-8 as acceptor) (periplasm) (GLCDpp)
   H2O [periplasm] + Ubiquinone-8 [cytosol] + D-Glucose [periplasm] => H+ [periplasm] + D-Gluconate [periplasm] + Ubiquinol-8 [cytosol]
   Genes: Avin_40050 or Avin_16890

168. D-glucose transport via PEP:Pyr PTS (periplasm) (GLCptspp)
   Phosphoenolpyruvate [cytosol] + D-Glucose [periplasm] => D-Glucose 6-phosphate [cytosol] + Pyruvate [cytosol]
   Genes: Avin_12210 and Avin_12190

169. D-glucose transport in via proton symport (periplasm) (GLCt2pp)
   H+ [periplasm] + D-Glucose [periplasm] => H+ [cytosol] + D-Glucose [cytosol]
   Genes: Avin_04150

170. D-glucose transport via ABC system (periplasm) (GLCabcpp), EC 3.6.3.17
   ATP [cytosol] + H2O [cytosol] + D-Glucose [periplasm] => H+ [cytosol] + ADP [cytosol] + Phosphate [cytosol] + D-Glucose [cytosol]
   Genes: Avin_04030 or Avin_37920 or Avin_49230 or Avin_50320 or Avin_51630 or (Avin_22090 and Avin_22100 and Avin_50300 and Avin_50310)

171. Ferric-dicitrate transport via ton system (extracellular) (FE3DCITtonex)
   H+ [periplasm] + Fe(III)dicitrate [extracellular space] => H+ [cytosol] + Fe(III)dicitrate [periplasm]
   Genes: (Avin_22630 and Avin_08080 and Avin_10620 and Avin_10630) or Avin_21710 or Avin_21840 or Avin_37010 or Avin_37020 or Avin_08080 or Avin_05000 or Avin_04960 or Avin_03160 or Avin_50330 or Avin_50330 or Avin_50340 or Avin_50350

172. Iron transport from ferric-dicitrate via ABC system (periplasm) (FE3DCITabcpp)
   ATP [cytosol] + H2O [cytosol] + Fe(III)dicitrate [periplasm] => H+ [cytosol] + ADP [cytosol] + Phosphate [cytosol] + Fe3+ [cytosol] + 2 Citrate [cytosol]
   Genes: Avin_47190

173. Phosphate transport via diffusion (extracellular to periplasm) (PItex)
   Phosphate [extracellular space] <=> Phosphate [periplasm]
   Genes: Avin_09190 or Avin_16650 or Avin_22010 or Avin_26940 or Avin_27200 or Avin_33610 or Avin_41140 or Avin_50210 or Avin_50270 or Avin_51360 or Avin_10930 or Avin_51430 or Avin_51630

174. Pantothenate transport via diffusion (extracellular to periplasm) (PNTOtex)
   (R)-Pantothenate [extracellular space] <=> (R)-Pantothenate [periplasm]
   Genes: Avin_09190 or Avin_16650 or Avin_22010 or Avin_26940 or Avin_27200 or Avin_33610 or Avin_41140 or Avin_50210 or Avin_50270 or Avin_51360 or Avin_10930 or Avin_51430 or Avin_51630

175. Pantothenate sodium symporter (periplasm) (PNTOt4pp)
   (R)-Pantothenate [periplasm] + Sodium [periplasm] => (R)-Pantothenate [cytosol] + Sodium [cytosol]

176. 3-phenylpropionate transport via diffusion (extracellular to periplasm) (PPPNtex)
   Phenylpropanoate [extracellular space] <=> Phenylpropanoate [periplasm]
   Genes: Avin_09190 or Avin_16650 or Avin_22010 or Avin_26940 or Avin_27200 or Avin_33610 or Avin_41140 or Avin_50210 or Avin_50270 or Avin_51360 or Avin_10930 or Avin_51430 or Avin_51630

177. 3-phenylpropionate transport via proton symport, reversible (periplasm) (PPPNt2rpp)
   Phenylpropanoate [periplasm] + H+ [periplasm] <=> H+ [cytosol] + Phenylpropanoate [cytosol]
   Genes: Avin_23770

178. Phosphonate transport via diffusion (extracellular to periplasm) (PPTtex)
   Phosphonate [extracellular space] <=> Phosphonate [periplasm]
   Genes: Avin_09190 or Avin_16650 or Avin_22010 or Avin_26940 or Avin_27200 or Avin_33610 or Avin_41140 or Avin_50210 or Avin_50270 or Avin_51360 or Avin_10930 or Avin_51430 or Avin_51630

179. Pyruvate transport via diffusion (extracellular to periplasm) (PYRtex)
   Pyruvate [extracellular space] <=> Pyruvate [periplasm]
   Genes: Avin_09190 or Avin_16650 or Avin_22010 or Avin_26940 or Avin_27200 or Avin_33610 or Avin_41140 or Avin_50210 or Avin_50270 or Avin_51360 or Avin_10930 or Avin_51430 or Avin_51630

180. Pyruvate transport via sodium symport (PYRt4pp)
   Pyruvate [periplasm] + Sodium [periplasm] => Pyruvate [cytosol] + Sodium [cytosol]
   Genes: Avin_35030

181. D-serine transport via diffusion (extracellular to periplasm) (DSERtex)
   D-Serine [extracellular space] <=> D-Serine [periplasm]
   Genes: Avin_09190 or Avin_16650 or Avin_22010 or Avin_26940 or Avin_27200 or Avin_33610 or Avin_41140 or Avin_50210 or Avin_50270 or Avin_51360 or Avin_10930 or Avin_51430 or Avin_51630

182. D-serine transport in via proton symport (periplasm) (DSERt2pp)
   H+ [periplasm] + D-Serine [periplasm] => H+ [cytosol] + D-Serine [cytosol]
   Genes: Avin_28840

183. L-serine transport via diffusion (extracellular to periplasm) (SERtex)
   L-Serine [extracellular space] <=> L-Serine [periplasm]
   Genes: Avin_09190 or Avin_16650 or Avin_22010 or Avin_26940 or Avin_27200 or Avin_33610 or Avin_41140 or Avin_50210 or Avin_50270 or Avin_51360 or Avin_10930 or Avin_51430 or Avin_51630

184. L-serine via sodium symport (periplasm) (SERt4pp)
   Sodium [periplasm] + L-Serine [periplasm] => L-Serine [cytosol] + Sodium [cytosol]

185. L-serine export via facilitated transport (SERtpp)
   L-Serine [cytosol] => L-Serine [periplasm]
   Genes: Avin_43510 or Avin_43520 or Avin_43530 or Avin_43540 or Avin_43710 or Avin_43720 or Avin_43730 or Avin_43750 or Avin_43760 or Avin_43770 or Avin_43780 or Avin_24430

186. Sulfate transport via diffusion (extracellular to periplasm) (SO4tex)
   Sulfate [extracellular space] <=> Sulfate [periplasm]
   Genes: Avin_09190 or Avin_16650 or Avin_22010 or Avin_26940 or Avin_27200 or Avin_33610 or Avin_41140 or Avin_50210 or Avin_50270 or Avin_51360 or Avin_10930 or Avin_51430 or Avin_51630

187. Sulfate transport via ABC system (periplasm) (SULabcpp), EC 3.6.3.25
   ATP [cytosol] + H2O [cytosol] + Sulfate [periplasm] => H+ [cytosol] + ADP [cytosol] + Phosphate [cytosol] + Sulfate [cytosol]
   Genes: (Avin_01380 and Avin_01480 and Avin_51010 and Avin_01620) or Avin_01680 or Avin_01690 or Avin_02660 or Avin_29330 or Avin_51030 or Avin_51040 or Avin_49000 or Avin_01450

188. Sulfate transport in via proton symport (periplasm to cytoplasm) (SO4t2pp)
   H+ [periplasm] + Sulfate [periplasm] => H+ [cytosol] + Sulfate [cytosol]
   Genes: Avin_10220

189. Spermidine transport via diffusion (extracellular to periplasm) (SPMDtex)
   Spermidine [extracellular space] <=> Spermidine [periplasm]
   Genes: Avin_09190 or Avin_16650 or Avin_22010 or Avin_26940 or Avin_27200 or Avin_33610 or Avin_41140 or Avin_50210 or Avin_50270 or Avin_51360 or Avin_10930 or Avin_51430 or Avin_51630

190. Spermidine transport via ABC system (periplasm) (SPMDabcpp), EC 3.6.3.31
   ATP [cytosol] + H2O [cytosol] + Spermidine [periplasm] => H+ [cytosol] + ADP [cytosol] + Phosphate [cytosol] + Spermidine [cytosol]
   Genes: (Avin_48730 or Avin_48740) and Avin_48750 and Avin_48760

191. Spermidine transport out via proton antiport (periplasm) (SPMDt3pp)
   H+ [periplasm] + Spermidine [cytosol] => H+ [cytosol] + Spermidine [periplasm]
   Genes: (Avin_14330 or Avin_28820) and (Avin_14340 or Avin_28810) and (Avin_14350 or Avin_28790)

192. Sucrose transport transport via diffusion (extracellular to periplasm) (SUCRtex)
   Sucrose [extracellular space] <=> Sucrose [periplasm]
   Genes: Avin_09190 or Avin_16650 or Avin_22010 or Avin_26940 or Avin_27200 or Avin_33610 or Avin_41140 or Avin_50210 or Avin_50270 or Avin_51360 or Avin_10930 or Avin_51430 or Avin_51630

193. Sucrose transport via PEP:Pyr  (periplasm) (SUCptspp)
   Phosphoenolpyruvate [cytosol] + Sucrose [periplasm] => Pyruvate [cytosol] + Sucrose 6-phosphate [cytosol]
   Genes: Avin_12750 and Avin_12190 and Avin_12210 and Avin_12770

194. Tartrate transport via diffusion (extracellular to periplasm) (TARTRtex)
   L-tartrate [extracellular space] <=> L-tartrate [periplasm]
   Genes: Avin_09190 or Avin_16650 or Avin_22010 or Avin_26940 or Avin_27200 or Avin_33610 or Avin_41140 or Avin_50210 or Avin_50270 or Avin_51360 or Avin_10930 or Avin_51430 or Avin_51630

195. Taurine transport via diffusion (extracellular to periplasm) (TAURtex)
   Taurine [extracellular space] <=> Taurine [periplasm]
   Genes: Avin_09190 or Avin_16650 or Avin_22010 or Avin_26940 or Avin_27200 or Avin_33610 or Avin_41140 or Avin_50210 or Avin_50270 or Avin_51360 or Avin_10930 or Avin_51430 or Avin_51630

196. Taurine transport via ABC system (periplasm) (TAURabcpp), EC 3.6.3.36
   ATP [cytosol] + H2O [cytosol] + Taurine [periplasm] => H+ [cytosol] + ADP [cytosol] + Phosphate [cytosol] + Taurine [cytosol]
   Genes: (Avin_21970 and Avin_21980 and Avin_21990) or (Avin_30880 and Avin_30910 and Avin_30900) or Avin_30920